Relations of Homo sapiens PPIF in PhosphoSitePlus, through Pathway Commons

PPIF has its phosphorylation controlled by AKT2 [PMID 25650317]; GSK3B [PMID 23312004, 32814770].